Organism: Mycolicibacterium vanbaalenii (strain DSM 7251 / JCM 13017 / BCRC 16820 / KCTC 9966 / NRRL B-24157 / PYR-1) (Mycobacterium vanbaalenii)

Sub-pathway: L-threonine from L-aspartate
Step 4 of 5: Homoserine kinase, gene thrB (Mvan_4346), UniProt A1TD73, EC 2.7.1.39
  L-homoserine + ATP = O-phospho-L-homoserine + ADP + H(+) [RHEA:13985]
  Location: Cytoplasm
  Function: Catalyzes the ATP-dependent phosphorylation of L-homoserine to L-homoserine phosphate.
  Evidence for the pathway: by sequence model

Pathway: L-threonine biosynthesis (amino-acid biosynthesis) in Mycolicibacterium vanbaalenii (strain DSM 7251 / JCM 13017 / BCRC 16820 / KCTC 9966 / NRRL B-24157 / PYR-1) (Mycobacterium vanbaalenii).
